Transport systems of one family in the Transporter Classification Database (Putative transport proteins).

The HSV1 glycoportein M (gM) of 473 aas and 8 TMSs. Transports and inserts other proteins into membranes (Striebinger et al. 2015; Striebinger et al. 2016).
  Example: gM of Human Simplex Virus
  Substrates: protein polypeptide chain
  Protein: gM (P04288) - Envelope glycoprotein M - Human herpesvirus 1 (strain 17) (HHV-1) (Human herpes simplex virus 1) - 8 TMS - Virion membrane / Multi-pass membrane protein

Name of this entry: The Human Simplex Virus-1 gM protein (HSV-gM) Family (TC 9.B.212).